Text mining of the figure suggests these Homo sapiens genes: RXRA, RXRB, RXRG, NR1H4, NR0B2, CYP7A1, SLC10A2, GPBAR1, ABCB11

Caption: A schematic showing the possible mechanisms of gender-specific gut microbiota composition in SD rats. “↓” represents the decrease in protein levels of genes related to the bile acid signaling pathway, while “↑” represents the increase in protein levels of genes related to the bile acid signaling pathway
Paper: Sex differences and testosterone interfere with the structure of the gut microbiota through the bile acid signaling pathway. Xueqing Duan, et al. Front Microbiol. 2024;15(NA). PMC11527610, F9
Pathway figure: Schematic showing the possible mechanisms of gender-specific gut microbiota composition in SD rats
